Heterotrimeric G protein complex (GNAS-L, GNB4, GNG3)
Homo sapiens, CORUM

GNAS is alternatively spliced, the variant in this complex is GNAS-L.

Synonyms: GNAS-L-GNB4-GNG3 complex; G protein alpha-beta-gamma trimer; G-protein alpha(s)-L-beta4-gamma3 complex
Functions: heterotrimeric G-protein complex; signal transduction; regulation of G protein-coupled receptor signaling pathway
Cell line: Sf9 cells
Purification: coimmunoprecipitation
Reference: PMID 25733868

Subunits (3):
- GNAS (GNAS complex locus): Guanine nucleotide-binding protein G(s) subunit alpha isoforms short
- GNB4 (G protein subunit beta 4): Guanine nucleotide-binding protein subunit beta-4
- GNG3 (G protein subunit gamma 3): Guanine nucleotide-binding protein G(I)/G(S)/G(O) subunit gamma-3
